Larp6 (MGI:MGI:1914807)
GO-CAM causal activity model. Organism: Mus musculus.

Annotated activities:
- Larp6 has protein binding; input Id2 [PMID 19096764]
- Larp6 has protein binding; input Id3 [PMID 19096764]
- Larp6 has protein binding; input Id1 [PMID 19096764]
- Larp6 has protein binding; input Cask [PMID 19096764]
- Larp6 has protein binding; input Id4 [PMID 19096764]